Regulon: PipR regulon
Species: Streptococcus mitis B6
Database: RegPrecise 3
Biological process: Phage infection protein
Regulator family: TetR
Regulator locus tag: smi_2080
Regulog: PipR - Streptococcaceae
Regulator type: Transcription factor
Size: 2 genes in 2 operons
Method: comparative genomics reconstruction; positions are relative to the first gene's start codon

Regulated operons:
Operon pipR
  Sites: TTTAAACATATTGTCTAAA at -115 (score 5.9); TTTAGACATATGGTCTAAT at -38 (score 5.5)
  pipR (smi_2080): Transcriptional regulator, TetR family
Operon pip
  Sites: ATTAGACCATATGTCTAAA at -108 (score 5.5); TTTAGACAATATGTTTAAA at -31 (score 5.9)
  pip (smi_2079): Phage infection protein
